Reaction: (3R)-3-Hydroxytetradecanoyl-[acyl-carrier protein] (MNXM1137651) + UDP-3-O-[(3R)-3-hydroxytetradecanoyl]-alpha-D-glucosamine (MNXM1364403) = UDP-2-N,3-O-bis[(3R)-3-hydroxytetradecanoyl]-alpha-D-glucosamine (MNXM722355) + acyl carrier protein
Not balanced or not checked.
Compounds:
- (3R)-3-Hydroxytetradecanoyl-[acyl-carrier protein] (MNXM1137651; sabiorkM:7495)
- UDP-3-O-[(3R)-3-hydroxytetradecanoyl]-alpha-D-glucosamine (MNXM1364403; chebi:71573), C29H50N3O18P2, charge -1, SMILES CCCCCCCCCCC[C@@H](O)CC(=O)O[C@@H]1[C@@H]([NH3+])[C@@H](OP(=O)([O-])OP(=O)([O-])OC[C@H]2O[C@@H](N3C=CC(=O)NC3=O)[C@H](O)[C@@H]2O)O[C@H](CO)[C@H]1O
- UDP-2-N,3-O-bis[(3R)-3-hydroxytetradecanoyl]-alpha-D-glucosamine (MNXM722355; chebi:78847), C43H75N3O20P2, charge -2, SMILES CCCCCCCCCCC[C@@H](O)CC(=O)N[C@H]1[C@@H](OP(=O)([O-])OP(=O)([O-])OC[C@H]2O[C@@H](N3C=CC(=O)NC3=O)[C@H](O)[C@@H]2O)O[C@H](CO)[C@@H](O)[C@@H]1OC(=O)C[C@H](O)CCCCCCCCCCC
- acyl carrier protein (named as in the source reaction)

The same reaction in each source database:
- SABIO-RK: Holo-[acyl-carrier protein] + UDP-2,3-bis(3-hydroxytetradecanoyl)glucosamine = (3R)-3-Hydroxytetradecanoyl-[acyl-carrier protein] + UDP-3-O-(3-hydroxytetradecanoyl)-D-glucosamine

Names: UDP-3-O-(3-hydroxymyristoyl)glucosamine N-acyltransferase
EC numbers: 2.3.1.191 (UDP-3-O-(3-hydroxymyristoyl)glucosamine N-acyltransferase)
Source identifiers: SABIO-RK 4226
MetaNetX MNXR195366
